Organism: Mus musculus
Source: TRRUST v2
Content: regulatory links found by sentence-based text mining and checked by hand

Repressed targets (1):
- Scnn1a (sodium channel, nonvoltage-gated 1 alpha): PMID 17332896, 19491102

Transcription factor: Dot1l (DOT1 like histone lysine methyltransferase)
